S-(2-sulfodisulfanyl)-L-cysteinyl-[SoxY protein] (cpd42747) in ModelSEED biochemistry

Formed in:
- H2S2O3 + 2 Fe(III)-[cytochrome c] + S-sulfanyl-L-cysteinyl-[SoxY protein] <=> 2 H+ + 2 Fe(II)-[cytochrome c] + S-(2-sulfodisulfanyl)-L-cysteinyl-[SoxY protein] (rxn53102)
Consumed in:
- H2O + S-(2-sulfodisulfanyl)-L-cysteinyl-[SoxY protein] <=> Sulfate + H+ + S-disulfanyl-L-cysteinyl-[SoxY protein] (rxn54143)